SRP21 (SGD:S000001605)
Organism: Saccharomyces cerevisiae S288C
Type: Gene Ontology causal activity model

Annotated activities:
- SRP21 acts in SRP-dependent cotranslational protein targeting to membrane [direct assay: PMID 10921896]
- SRP21 has no recorded molecular function [no data found: GO_REF:0000015]
Other statements:
- SRP21 (located in nucleus) [high throughput direct assay: PMID 11914276]
- SRP21 (part of signal recognition particle, endoplasmic reticulum targeting) [direct assay: PMID 7925282]